Organism: Burkholderia mallei (strain ATCC 23344)

Sub-pathway: glycine from L-serine
Step 1 of 1: Serine hydroxymethyltransferase 1, gene glyA1 (BMA2075), UniProt Q62I16, EC 2.1.2.1
  (6R)-5,10-methylene-5,6,7,8-tetrahydrofolate + glycine + H2O = (6S)-5,6,7,8-tetrahydrofolate + L-serine [RHEA:15481]
  Cofactors: pyridoxal 5'-phosphate
  Location: Cytoplasm
  Function: Catalyzes the reversible interconversion of serine and glycine with tetrahydrofolate (THF) serving as the one-carbon carrier. This reaction serves as the major source of one-carbon groups required for the biosynthesis of purines, thymidylate, methionine, and other important biomolecules. Also exhibits THF-independent aldolase activity toward beta-hydroxyamino acids, producing glycine and aldehydes, via a retro-aldol mechanism.
  Evidence for the pathway: by sequence model
Step 1 of 1: Serine hydroxymethyltransferase 2, gene glyA2 (BMAA0471), UniProt Q62DI5, EC 2.1.2.1
  (6R)-5,10-methylene-5,6,7,8-tetrahydrofolate + glycine + H2O = (6S)-5,6,7,8-tetrahydrofolate + L-serine [RHEA:15481]
  Cofactors: pyridoxal 5'-phosphate
  Location: Cytoplasm
  Function: Catalyzes the reversible interconversion of serine and glycine with tetrahydrofolate (THF) serving as the one-carbon carrier. This reaction serves as the major source of one-carbon groups required for the biosynthesis of purines, thymidylate, methionine, and other important biomolecules. Also exhibits THF-independent aldolase activity toward beta-hydroxyamino acids, producing glycine and aldehydes, via a retro-aldol mechanism.
  Evidence for the pathway: by sequence model

Pathway: glycine biosynthesis (amino-acid biosynthesis) in Burkholderia mallei (strain ATCC 23344).
